Pathway: CTP biosynthesis via de novo pathway
Organism: Mycolicibacterium paratuberculosis (strain ATCC BAA-968 / K-10) (Mycobacterium paratuberculosis)

Class: Pyrimidine metabolism

Sub-pathway: UDP from UMP (UMPK route)
Step 1 of 1: Uridylate kinase, gene pyrH (MAP_2946c), UniProt Q73VR6, EC 2.7.4.22
  UMP + ATP = UDP + ADP [RHEA:24400]
  Regulation: Inhibited by UTP.
  Location: Cytoplasm
  Evidence for the pathway: by sequence model

Sub-pathway: CTP from UDP
Step 2 of 2: CTP synthase, gene pyrG (MAP_1406), UniProt Q740E5, EC 6.3.4.2
  UTP + L-glutamine + ATP + H2O = CTP + L-glutamate + ADP + phosphate + 2 H(+) [RHEA:26426]
  L-glutamine + H2O = L-glutamate + NH4(+) [RHEA:15889]
  UTP + NH4(+) + ATP = CTP + ADP + phosphate + 2 H(+) [RHEA:16597]
  Regulation: Allosterically activated by GTP, when glutamine is the substrate; GTP has no effect on the reaction when ammonia is the substrate. The allosteric effector GTP functions by stabilizing the protein conformation that binds the tetrahedral intermediate(s) formed during glutamine hydrolysis. Inhibited by the product CTP, via allosteric rather than competitive inhibition.
  Function: Catalyzes the ATP-dependent amination of UTP to CTP with either L-glutamine or ammonia as the source of nitrogen. Regulates intracellular CTP levels through interactions with the four ribonucleotide triphosphates.
  Evidence for the pathway: by sequence model
